Death brings new life to muscle
Death brings new life to muscle. Shannon F. Yu, et al. Nature. 2013 May 9;497(7448):196-197. PMC4019331, F1

Exposure of phosphatidylserine on the outer leaflet of the cell membrane, rather than its normal location in the inner leaflet, marks apoptotic cells for engulfment by phagocytic cells (not shown). During phagocytosis, phosphatidylserine is recognized by the membrane receptor BAI1, which normally signals through the ELMO/Dock180/Rac1 pathway to drive actin cytoskeleton rearrangements and engulfment of apoptotic cells. In muscle cells, however, this pathway does not lead to engulfment of apoptotic cells. But Hochreiter-Hufford et al. report that phosphatidylserine–BAI1 signalling also enhances myoblast fusion — with healthy myoblasts and with the multinucleated myotubes — in an ELMO/Dock180/Rac1-dependent manner. The precise mechanism by which this occurs remains unclear, but it does not require fusion or engulfment of the apoptotic cell.

Candidate Homo sapiens genes, from OCR of the figure and alias matching: DOCK1, RAC1, ADGRB1
